Automatic matches of the figure's words to Homo sapiens gene names (unchecked): SYK, LYN, FYN, MT-CO1, LAT, PLCG2, BTK, TEC

Caption: Platelet glycoprotein VI (GPVI)/immunoreceptor tyrosine-based activation motif (ITAM) and integrin signaling and role of Bruton’s tyrosine kinase (BTK), Spleen tyrosine kinase (Syk), and Src family kinases (SFK) inhibitors. Glycoprotein VI (GPVI) serves as the main physiological signaling receptor for extracellular matrix proteins including collagen, laminin, and nidogen. GPVI is coupled to a disulfide-linked Fc receptor γ-chain (FcRγ). Activated GPVI becomes phosphorylated by Src family kinases (SFK), namely Lyn and Fyn, on intracellular immunoreceptor tyrosine-based activation motifs (ITAMs). Phosphorylated ITAMs then serve as a platform to recruit and activate Spleen tyrosine kinase (Syk). Syk phosphorylates a number of substrates associated with the linker for activation of T cells (LAT) at the LAT signalosome, including Bruton’s tyrosine kinase (BTK), Tec family kinases, phosphoinositide 3-kinase (PI3K), and phospholipase C γ2 (PLCγ2). This protein complex promotes protein kinase C (PKC) activation, intracellular mobilization of Ca2+, granule secretion, “inside-out” integrin αIIbβ3 activation, and platelet hemostatic and thrombotic responses. Activated integrin αIIbβ3 binds to fibrinogen, triggering “outside-in” activation of platelets via the LAT signalosome. Notable tyrosine kinase inhibitors that target this pathway include SFK inhibitors (dasatinib, PP2), Syk inhibitors (fostamatinib/R406, entospletinib, cevidoplenib, lanraplenib), and BTK inhibitors (ibrutinib, acalabrutinib, tirabrutinib, zanubrutinib, fenebrutinib). FcRγ, Fc receptor γ-chain; GPCR, G protein-couple receptor; PP2, pyrozolopyrimidine. Created with BioRender.com and published with permission.
Paper: Platelets and tyrosine kinase inhibitors: clinical features, mechanisms of action, and effects on physiology. Tony J. Zheng, et al. Am J Physiol Cell Physiol. 2022 Oct 1;323(4):C1231-C1250. PMC9576167, F1
Pathway figure: Platelets and tyrosine kinase inhibitors: clinical features, mechanisms of action, and effects on physiology
